Reaction catalysed:
- testosterone + 3 reduced [NADPH--hemoprotein reductase] + 3 O2 = 17beta-estradiol + formate + 3 oxidized [NADPH--hemoprotein reductase] + 4 H2O + 4 H(+)
- androst-4-ene-3,17-dione + 3 reduced [NADPH--hemoprotein reductase] + 3 O2 = estrone + formate + 3 oxidized [NADPH--hemoprotein reductase] + 4 H2O + 4 H(+)
Rhea reactions: testosterone + 3 reduced [NADPH--hemoprotein reductase] + 3 O2 = 17beta-estradiol + formate + 3 oxidized [NADPH--hemoprotein reductase] + 4 H2O + 4 H(+) (RHEA:38191); androst-4-ene-3,17-dione + 3 reduced [NADPH--hemoprotein reductase] + 3 O2 = estrone + formate + 3 oxidized [NADPH--hemoprotein reductase] + 4 H2O + 4 H(+) (RHEA:38195)
Cofactors recorded on its proteins: heme (24)
Pathways recorded on its proteins:
- Steroid hormone biosynthesis (7)

Swiss-Prot proteins (24 in 21 organisms):
- Anguilla japonica (Japanese eel): cyp19a1 (Q6QHT9)
- Bos taurus (Bovine): CYP19A1 (P46194)
- Callithrix jacchus (White-tufted-ear marmoset) (Simia Jacchus): CYP19A1 (Q95M61)
- Canis lupus familiaris (Dog) (Canis familiaris): CYP19A1 (Q5QQX7)
- Capra hircus (Goat): CYP19A1 (Q6YI21)
- Carassius auratus (Goldfish): cyp19a1 (P79690), cyp19a2 (O73686)
- Coturnix japonica (Japanese quail) (Coturnix coturnix japonica): CYP19A1 (P79699)
- Danio rerio (Zebrafish) (Brachydanio rerio): cyp19a1a (O42145)
- Equus caballus (Horse): CYP19A1 (O46512)
- Gallus gallus (Chicken): CYP19A1 (P19098)
- Homo sapiens (Human): CYP19A1 (P11511)
- Ictalurus punctatus (Channel catfish) (Silurus punctatus): cyp19a1 (Q92111)
- Leucopleurus acutus (Atlantic white-sided dolphin) (Lagenorhynchus acutus): CYP19A1 (Q69FB6)
- Mus musculus (Mouse): Cyp19a1 (P28649)
- Oreochromis niloticus (Nile tilapia) (Tilapia nilotica): cyp19a1 (P70091)
- Oryctolagus cuniculus (Rabbit): CYP19A1 (Q29605)
- Oryzias latipes (Japanese rice fish) (Japanese killifish): cyp19a1 (Q92087)
- Ovis aries (Sheep): CYP19A1 (Q9XS28)
- Rattus norvegicus (Rat): Cyp19a1 (P22443)
- Sus scrofa (Pig): CYP19A2 (P79430), CYP19A3 (P79304), CYP19A1 (Q29624)
- Taeniopygia guttata (Zebra finch) (Poephila guttata): CYP19A1 (Q92112)

This is EC 1.14.14.14, aromatase.
Other names: CYP19A1; estrogen synthetase
Class: Oxidoreductases (EC 1.-.-.-) > Acting on paired donors, with incorporation or reduction of molecular oxygen. The oxygen incorporated need not be derived from O2 (EC 1.14.-.-) > With reduced flavin or flavoprotein as one donor, and incorporation of one atom of oxygen (EC 1.14.14.-)
Comments:
- The enzyme catalyzes three sequential hydroxylations of the androgens androst-4-ene-3,17-dione and testosterone, resulting in their aromatization and forming the estrogens estrone and 17beta-estradiol, respectively.
